Data on one enzyme class from the literature (BRENDA) (part 2 of 10)
Reaction: L-glutaminyl-peptide = 5-Oxoprolyl-peptide + NH3

Substrates and products (continued):
- H-Gln-Glu-Tyr-Phe-NH2 -> 5-oxoprolyl-Glu-Tyr-Phe-NH2 + NH3; Arabidopsis thaliana, Solanum tuberosum, Drosophila melanogaster [Schilling 2007a, Schilling 2007b]
- H-Gln-Glu-Tyr-Phe-NH2 -> 5-oxoprolyl-Glu-Tyr-Phe-NH2 + NH3 (isoDromeQC); Drosophila melanogaster [Schilling 2007b]
- H-Gln-Gly-Pro-OH -> 5-oxoprolyl-Gly-Pro-OH + NH3; Arabidopsis thaliana, Solanum tuberosum, Drosophila melanogaster, Homo sapiens, Rattus norvegicus [Schilling 2007a, Schilling 2007b, Cynis 2008b, Schilling 2008a]
- H-Gln-Gly-Pro-OH -> 5-oxoprolyl-Gly-Pro-OH + NH3 (isoDromeQC); Drosophila melanogaster [Schilling 2007b]
- H-Gln-Lys-Arg-Leu-NH2 -> 5-oxoprolyl-Lys-Arg-Leu-NH2 + NH3; Arabidopsis thaliana, Solanum tuberosum, Drosophila melanogaster [Schilling 2007a, Schilling 2007b]
- H-Gln-Lys-Arg-Leu-NH2 -> 5-oxoprolyl-Lys-Arg-Leu-NH2 + NH3 (isoDromeQC); Drosophila melanogaster [Schilling 2007b]
- H-Gln-NH2 -> ? + NH3; Arabidopsis thaliana, Solanum tuberosum [Schilling 2007a]
- H-Gln-Phe-Ala-NH2 -> 5-oxoprolyl-Phe-Ala-NH2 + NH3; Arabidopsis thaliana, Solanum tuberosum [Schilling 2007a]
- H-Gln-Phe-Ala-OH -> 5-oxoprolyl-Phe-Ala-OH + NH3; Drosophila melanogaster [Schilling 2007b]
- H-Gln-Phe-Ala-OH -> 5-oxoprolyl-Phe-Ala-OH + NH3 (isoDromeQC); Drosophila melanogaster [Schilling 2007b]
- H-Gln-Phe-Arg-His-NH2 -> 5-oxoprolyl-Phe-Arg-His-NH2 + NH3; Rattus norvegicus [Schilling 2008a]
- H-Gln-Ser-Tyr-Phe-NH2 -> 5-oxoprolyl-Ser-Tyr-Phe-NH2 + NH3; Solanum tuberosum [Schilling 2007a]
- H-Gln-Tyr-Ala-OH -> 5-oxoprolyl-Tyr-Ala-OH + NH3; Drosophila melanogaster [Schilling 2007b]
- H-Gln-Tyr-Ala-OH -> 5-oxoprolyl-Tyr-Ala-OH + NH3 (isoDromeQC); Drosophila melanogaster [Schilling 2007b]
- H-Gln-Val-Ala-OH -> 5-oxoprolyl-Val-Ala-OH + NH3; Arabidopsis thaliana, Solanum tuberosum, Drosophila melanogaster [Schilling 2007a, Schilling 2007b]
- H-Gln-Val-Ala-OH -> 5-oxoprolyl-Val-Ala-OH + NH3 (isoDromeQC); Drosophila melanogaster [Schilling 2007b]
- L-gamma-glutamyl-(+)-3-aminobutyric acid -> ?; Oryctolagus cuniculus [Bowser 2013]
- L-gamma-glutamyl-(+)-3-aminoisobutyric acid -> ?; Oryctolagus cuniculus [Bowser 2013]
- L-gamma-glutamyl-beta-alanine -> ?; Oryctolagus cuniculus [Bowser 2013]
- L-gamma-glutamyl-ethylamine -> ?; Oryctolagus cuniculus [Bowser 2013]
- L-gamma-glutamyl-methylamine -> ?; Oryctolagus cuniculus [Bowser 2013]
- L-gamma-glutamyl-n-butylamine -> ?; Oryctolagus cuniculus [Bowser 2013]
- L-gamma-glutamyl-n-propylamine -> ?; Oryctolagus cuniculus [Bowser 2013]
- L-gamma-glutamyl-tert-butylamine -> ?; Oryctolagus cuniculus [Bowser 2013]
- L-gamma-glutamylaniline -> ?; Oryctolagus cuniculus [Bowser 2013]
- L-gamma-glutamylbenzylamine -> ?; Oryctolagus cuniculus [Bowser 2013]
- L-gamma-glutamylcyclopentylamine -> ?; Oryctolagus cuniculus [Bowser 2013]
- L-gamma-glutamylglycine -> ? (poor substrate); Oryctolagus cuniculus [Bowser 2013]
- L-gamma-glutamylneohexylamine -> ?; Oryctolagus cuniculus [Bowser 2013]
- L-gamma-glutamylneopentylamine -> ?; Oryctolagus cuniculus [Bowser 2013]
- L-Gln(3)-amyloid-beta peptide 3-42 -> L-pyroglutamyl(3)-amyloid-beta peptide 3-42 + NH3; Mus musculus, Homo sapiens [Cynis 2006]
- L-Gln-2-naphthylamide -> 5-oxoprolyl-2-naphthylamide + NH3; Mus musculus, Homo sapiens, Drosophila melanogaster, Zymomonas mobilis, Myxococcus xanthus, Xanthomonas campestris, Xanthomonas campestris ATCC 33913 [Hartlage-Ruebsamen 2011, Ruiz-Carrillo 2011, Koch 2012a, Carrillo 2010, Koch 2012b, Huang 2011, Huang 2010]
- L-Gln-2-naphthylamide -> L-pyroglutamyl-2-naphthylamide + NH3; Mus musculus, Solanum tuberosum, Arabidopsis thaliana [Schilling 2005, Schilling 2007a]
- L-Gln-2-naphthylamide -> L-pyroglutamyl-2-naphthylamide + NH3 (reaction in cell supernatant is exclusively enzyme-catalyzed); Mus musculus, Homo sapiens [Cynis 2006]
- L-Gln-7-amido-4-methylcoumarin -> 5-oxoprolyl-4-methylcoumarin-7-amide + NH3; Drosophila melanogaster [Schilling 2007b]
- L-Gln-7-amido-4-methylcoumarin -> 5-oxoprolyl-4-methylcoumarin-7-amide + NH3 (isoDromeQC); Drosophila melanogaster [Schilling 2007b]
- L-Gln-7-amido-4-methylcoumarin -> 5-oxoprolyl-7-amido-4-methylcoumarin + NH3; Homo sapiens, Mus musculus, Drosophila melanogaster, Zymomonas mobilis, Myxococcus xanthus [Ruiz-Carrillo 2011, Koch 2012a, Carrillo 2010, Koch 2012b]
- L-Gln-7-amido-4-methylcoumarin -> L-pyroglutamyl-4-methylcoumarin-7-amide + NH3; Mus musculus, Solanum tuberosum, Arabidopsis thaliana [Schilling 2005, Schilling 2007a]
- L-Gln-7-amido-4-methylcoumarin -> pyroglutamate-7-amido-4-methylcoumarin + NH3; Homo sapiens [Buchholz 2006]
- L-Gln-amide -> 5-oxoprolyl-amide + NH3; Zymomonas mobilis, Myxococcus xanthus [Carrillo 2010]
- L-Gln-Gly -> 5-oxoprolyl-Gly + NH3; Homo sapiens, Mus musculus [Koch 2012b]
- L-Gln-Gly -> 5-oxoprolylglycine + NH3; Drosophila melanogaster, Zymomonas mobilis [Koch 2012a, Carrillo 2010]
- L-Gln-Gly -> L-pyroglutamyl-Gly + NH3; Mus musculus, Solanum tuberosum, Arabidopsis thaliana [Schilling 2005, Schilling 2007a]
- L-Gln-Gly-L-Pro -> 5-oxoprolyl-Gly-L-Pro + NH3; Homo sapiens, Mus musculus, Drosophila melanogaster [Ruiz-Carrillo 2011, Koch 2012a]
- L-Gln-Gly-L-Pro -> pyroglutamyl-Gly-L-Pro + NH3; Mus musculus, Solanum tuberosum, Arabidopsis thaliana [Schilling 2005, Schilling 2007a]
- L-Gln-L-Ala -> L-pyroglutamyl-L-Ala + NH3; Mus musculus, Solanum tuberosum, Arabidopsis thaliana [Schilling 2005, Schilling 2007a]
- L-Gln-L-Arg-Gly-L-Ile-NH2 -> pyroglutamyl-L-Arg-Gly-L-Ile-NH2 + NH3; Mus musculus [Schilling 2005]
- L-Gln-L-Asn-Gly-L-Ile-NH2 -> L-pyroglutamyl-L-Asn-Gly-L-Ile-NH2 + NH3; Mus musculus [Schilling 2005]
- L-Gln-L-Asp-L-Glu-L-Leu-NH2 -> pyroglutamyl-L-Asp-L-Glu-L-Leu-NH2 + NH3; Solanum tuberosum, Arabidopsis thaliana [Schilling 2007a]
- L-Gln-L-Gln -> 5-oxoprolyl-L-Gln + NH3; Homo sapiens, Zymomonas mobilis, Myxococcus xanthus [Ruiz-Carrillo 2011, Carrillo 2010]
- L-Gln-L-Gln -> L-pyroglutamyl-L-Gln + NH3; Mus musculus, Solanum tuberosum, Arabidopsis thaliana [Schilling 2005, Schilling 2007a]
- L-Gln-L-Gln-OH -> 5-oxoprolyl-L-Gln + NH3; Mus musculus [Ruiz-Carrillo 2011]
- L-Gln-L-Glu -> 5-oxoprolyl-L-Glu + NH3; Homo sapiens, Zymomonas mobilis, Myxococcus xanthus [Ruiz-Carrillo 2011, Carrillo 2010]
- L-Gln-L-Glu -> L-pyroglutamyl-L-Glu + NH3; Mus musculus, Solanum tuberosum, Arabidopsis thaliana [Schilling 2005, Schilling 2007a]
- L-Gln-L-Glu-L-Ala-L-Phe-NH2 -> pyroglutamyl-L-Glu-L-Ala-L-Phe-NH2 + NH3; Solanum tuberosum, Arabidopsis thaliana [Schilling 2007a]
- L-Gln-L-Glu-L-Asp-L-Leu-NH2 -> 5-oxoprolyl-L-Glu-L-Asp-L-Leu-NH2 + NH3; Homo sapiens, Mus musculus [Ruiz-Carrillo 2011]
- L-Gln-L-Glu-L-Tyr-L-Ala-NH2 -> pyroglutamic acid-L-Glu-L-Tyr-L-Ala-NH2 + NH3; Solanum tuberosum [Schilling 2007a]
- L-Gln-L-Glu-L-Tyr-L-Phe-NH2 -> pyroglutamyl-L-Glu-L-Tyr-L-Phe-NH2 + NH3; Solanum tuberosum, Arabidopsis thaliana [Schilling 2007a]
- L-Gln-L-Glu-OH -> 5-oxoprolyl-L-Glu + NH3; Mus musculus [Ruiz-Carrillo 2011]
- L-Gln-L-Lys-L-Arg-L-Leu -> 5-oxoprolyl-L-Lys-L-Arg-L-Leu + NH3; Drosophila melanogaster [Koch 2012a]
- L-Gln-L-Lys-L-Arg-L-Leu-NH2 -> 5-oxoprolyl-L-Lys-L-Arg-L-Leu-NH2 + NH3; Homo sapiens, Mus musculus [Koch 2012b]
- L-Gln-L-Lys-L-Arg-L-Leu-NH2 -> pyroglutamyl-L-Lys-L-Arg-L-Leu-NH2 + NH3; Solanum tuberosum, Arabidopsis thaliana [Schilling 2007a]
- L-Gln-L-Phe-L-Ala -> 5-oxoprolyl-L-Phe-L-Ala + NH3; Drosophila melanogaster [Koch 2012a]
- L-Gln-L-Phe-L-Ala-NH2 -> 5-oxoprolyl-L-Phe-L-Ala-NH2 + NH3; Homo sapiens, Mus musculus [Ruiz-Carrillo 2011, Koch 2012b]
- L-Gln-L-Phe-L-Ala-NH2 -> L-pyroglutamyl-L-Phe-L-Ala-NH2 + NH3; Solanum tuberosum, Arabidopsis thaliana [Schilling 2007a]
- L-Gln-L-Ser-L-Tyr-L-Phe-NH2 -> pyroglutamic acid-L-Ser-L-Tyr-L-Phe-NH2 + NH3; Solanum tuberosum [Schilling 2007a]
- L-Gln-L-Thr-Gly-L-Ile-NH2 -> L-pyroglutamyl-L-Thr-Gly-L-Ile-NH2 + NH3; Mus musculus [Schilling 2005]
- L-Gln-L-Thr-L-Ala -> 5-oxoprolyl-L-Thr-L-Ala + NH3; Bos taurus [Fischer 1987]
- L-Gln-L-Trp-L-Ala-NH2 -> L-pyroglutamyl-L-Trp-L-Ala-NH2 + NH3; Mus musculus [Schilling 2005]
- L-Gln-L-Val-L-Ala-NH2 -> L-pyroglutamyl-L-Val-L-Ala-NH2 + NH3; Solanum tuberosum, Arabidopsis thaliana [Schilling 2007a]
- L-Gln-NH2 -> L-pyroglutamyl amide + NH3; Homo sapiens, Carica papaya, Solanum tuberosum, Arabidopsis thaliana [Schilling 2003a, Booth 2003, Schilling 2007a]
- L-Gln-tert-butyl ester -> 5-oxoprolyl-tert-butyl ester + NH3; Zymomonas mobilis, Myxococcus xanthus [Carrillo 2010]
- L-Gln-tert-butyl ester -> L-pyroglutamyl-tert-butyl ester + NH3; Solanum tuberosum, Arabidopsis thaliana [Schilling 2007a]
- L-Glu(3)-amyloid-beta peptide 3-42 -> L-pyroglutamyl(3)-amyloid-beta peptide 3-42 + H2O; Mus musculus, Homo sapiens [Cynis 2006]
- L-Glu-2-naphthylamide -> 5-oxo-L-prolinyl-2-naphthylamide + NH3; Mus musculus [Becker 2016]
- L-Glu-2-naphthylamide -> 5-oxo-L-prolyl-2-naphthylamide + NH3; Ixodes scapularis, Amblyomma maculatum, Mus musculus [Adamson 2013, Hoefling 2014]
- L-glutamine tert-butyl ester -> L-pyroglutamate tert-butyl ester + NH3; Carica papaya [Gololobov 1994, Gololobov 1996, Zerhouni 1997]
- L-glutaminyl 2-naphthylamide -> L-glutamine + 2-naphthylamine; Ixodes scapularis [Huang 2014]
- L-glutaminyl-2-naphthylamide -> L-5-oxoprolyl-2-naphthylamide + NH3; Homo sapiens [Schilling 2002]
- L-glutaminyl-4-methylcoumarinylamide -> L-5-oxoprolyl-4-methylcoumarinylamide + NH3; Homo sapiens [Schilling 2002]
- L-glutaminyl-7-amido-4-methylcoumarin -> L-pyroglutamyl-7-amido-4-methylcoumarin + NH3; Drosophila melanogaster, Homo sapiens [Schilling 2007b, Tran 2019]
- L-glutaminyl-7-amido-4-methylcoumarin -> pGlu-7-amido-4-methylcoumarin + NH3; Homo sapiens, Mus musculus [Seifert 2009, Stephan 2009, Buchholz 2009, Hielscher-Michael 2016]
- L-glutaminyl-Abeta(3-42) peptide -> 5-oxoprolyl-Abeta(3-42) peptide + NH3; Mus musculus [Hartlage-Ruebsamen 2018]
- L-glutaminyl-amyloid beta peptide -> 5-oxoprolyl-amyloid beta peptide + NH3; Homo sapiens, Bos taurus [Cynis 2014]
- L-glutaminyl-beta-naphthylamide -> pGlu-beta-naphthylamide + NH3; Mus musculus, Homo sapiens [Stephan 2009]
- L-glutaminyl-CCL2 <=> 5-oxoprolyl-CCL2 + NH3 (i.e. monocyte chemoattractant protein (MCP-1), CCL2 is a specific substrate for h-isoQC but not for h-QC); Homo sapiens [Xu 2019]
- L-glutaminyl-monocyte chemoattractant protein 1 -> 5-oxoprolyl-monocyte chemoattractant protein 1 + NH3 (i.e. MCP-1 or CCL2); Porphyromonas gingivalis, Homo sapiens [Bender 2019]
- L-glutaminyl-monocyte chemoattractant protein 3 -> 5-oxoprolyl-monocyte chemoattractant protein 3 + NH3 (i.e. MCP-3 or CCL7); Homo sapiens [Bender 2019]
- L-glutaminyl-peptide -> 5-oxoprolyl-peptide + NH3; Carica papaya [Oberg 1998]
- L-glutaminyl-peptide -> 5-oxoprolyl-peptide + NH3 (Gln-His-Pro-Glythyrotropin-releasing hormone, gonadotropin-releasing hormone and L-Gln-Tyr-Ala); Rattus norvegicus, Bos taurus [Fischer 1987]
- L-glutaminyl-peptide -> 5-oxoprolyl-peptide + NH3 (simple intramolecular cyclization. The mechanism consists of the following main steps: 1. intramolecular nucleophilic attack on the gamma-C=O carbon by the nitrogen of the alpha-amino group, 2. transfer of a proton from the alpha-amino group to the nitrogen of the amide group, facilitated by an acidic group of the enzyme, 3. expulsion of the ammonia-leaving group promoted by this or another acidic enzyme group); Carica papaya [Gololobov 1994]
- L-glutaminyl-peptide -> 5-oxoprolyl-peptide + NH3 (thyrotropin-releasing hormone); Homo sapiens, Rattus norvegicus, Sus scrofa, Bos taurus [Busby 1987, Fischer 1987]
- L-glutaminyl-Phe-Ala <=> 5-oxoprolyl-Phe-Ala + NH3; Homo sapiens [Xu 2019]
- Nepsilon-(L-gamma-glutamyl)-D-lysine -> ?; Oryctolagus cuniculus [Bowser 2013]
- Nepsilon-(L-gamma-glutamyl)-L-lysine -> 5-oxoprolyl-L-lysine + NH3; Oryctolagus cuniculus [Bowser 2013]
- O-(n-butylcarbamyl)-L-serine -> ?; Oryctolagus cuniculus [Bowser 2013]
- QAAE -> 5-oxoprolyl-AAE + NH3; Zymomonas mobilis, Myxococcus xanthus [Carrillo 2010]
- QAAF -> 5-oxoprolyl-AAF + NH3; Zymomonas mobilis, Myxococcus xanthus [Carrillo 2010]
- QAAR -> 5-oxoprolyl-AAR + NH3; Myxococcus xanthus [Carrillo 2010]
- QAEA -> 5-oxoprolyl-AEA + NH3; Zymomonas mobilis, Myxococcus xanthus [Carrillo 2010]
- QAFA -> 5-oxoprolyl-AFA + NH3; Zymomonas mobilis, Myxococcus xanthus [Carrillo 2010]
- QARA -> 5-oxoprolyl-ARA + NH3; Zymomonas mobilis, Myxococcus xanthus [Carrillo 2010]
- QEAA -> 5-oxoprolyl-EAA + NH3; Zymomonas mobilis, Myxococcus xanthus [Carrillo 2010]
- QEDL -> pEEDL + NH3; Mus musculus, Homo sapiens [Stephan 2009]
- QEYF -> pEEYF + NH3; Mus musculus, Homo sapiens [Stephan 2009]
- QFAA -> 5-oxoprolyl-FAA + NH3; Zymomonas mobilis, Myxococcus xanthus [Carrillo 2010]
- QFRH-NH2 -> pEFRH-NH2 + NH3; Mus musculus, Homo sapiens, Solanum tuberosum, Carica papaya [Seifert 2009]
- QGGG -> 5-oxoprolyl-GGG + NH3; Zymomonas mobilis, Myxococcus xanthus [Carrillo 2010]
- QRAA -> 5-oxoprolyl-RAA + NH3; Zymomonas mobilis, Myxococcus xanthus [Carrillo 2010]
- S-(cyclohexylamine)-L-cysteine -> ?; Oryctolagus cuniculus [Bowser 2013]
- S-(n-butylcarbamyl)-L-cysteine -> ?; Oryctolagus cuniculus [Bowser 2013]
- S-(n-propylcarbamyl)-L-cysteine -> ?; Oryctolagus cuniculus [Bowser 2013]

Metals and ions:
- human glutaminyl cyclase and bacterial zinc aminopeptidase share a common fold and active site. Glutaminyl cyclase does not appear to require zinc for enzymatic activity; Homo sapiens [Booth 2004]
- substrate specificity for substrates with uncharged backbone and for Gln-Ala and Gln-Glu, does not change significantly by salt addition. With the positively charged substrates Gln-Arg-Gly-Ile-NH2 and Gln-Lys-Arg-Leu-NH2 addition of salt reveals a positive effect on catalysis; Carica papaya [Schilling 2003a]
- substrate specificity for substrates with uncharged backbone does not change significantly by salt addition. For substrates such as Gln-Ala and Gln-Glu, addition of KCl decreases specificity. With the positively charged substrates Gln-Arg-Gly-Ile-NH2 and Gln-Lys-Arg-Leu-NH2 addition of salt reveals a positive effect on catalysis; Homo sapiens [Schilling 2003a]
- the enzyme is metal-independent; Ixodes scapularis [Huang 2014]
- Ca2+ (contains a calcium ion); Xanthomonas campestris [Huang 2010]
- Co2+ (enzyme inactivated by 1,10-phenanthroline or dipicolinic acid can be restored partially by Co2+ or Mn2+); Homo sapiens [Schilling 2003b]
- Mn2+ (enzyme inactivated by 1,10-phenanthroline or dipicolinic acid can be restored partially by Co2+ or Mn2+); Homo sapiens [Schilling 2003b]
- Zinc (contains one zinc ion per protein molecule); Homo sapiens [Huang 2005b]
- Zinc (stoichiometric amounts of zinc bound to protein. Depletion of zinc has no significant effect on protein structure, metal has a catalytic role); Mus musculus [Schilling 2005]
- Zn (equimolar protein-bound zinc); Drosophila melanogaster [Schilling 2007b]
- Zn2+; Mus musculus, Homo sapiens [Seifert 2009, Hartlage-Ruebsamen 2009]
- Zn2+ (0.5 mol of zinc per mole of enzyme); Ixodes scapularis [Huang 2014]
- Zn2+ (active site bound and involved in catalysis); Homo sapiens [Vijayan 2019]
- Zn2+ (contains zinc); Drosophila melanogaster, Ixodes scapularis, Amblyomma maculatum [Koch 2012a, Seifert 2015, Adamson 2013]
- Zn2+ (enzyme inactivated by 1,10-phenanthroline or dipicolinic acid can be fully restored by addition of Zn2+ in the presence of equimolar concentrations of EDTA); Homo sapiens [Schilling 2003b]
- Zn2+ (involved in catalysis, the Zn2+ ion located at the active site of QC polarizes the gamma-amide group of the substrate Gln residue and stabilizes the oxyanion formed by the nucleophilic attack of the alpha-nitrogen on the scissile gamma-carbonyl carbon); Homo sapiens [Vijayan 2019]
- Zn2+ (required); Homo sapiens [Ngo 2018, Xu 2019, Tran 2019]
- Zn2+ (required for catalysis); Homo sapiens [Pozzi 2018]
- Zn2+ (the active site is coordinated to three conserved residues and one water molecule, which is replaced by an imidazole nitrogen upon binding of inhibitor); Homo sapiens [Huang 2005a]
- Zn2+ (the enzyme contains a catalytic zinc ion); Homo sapiens, Mus musculus [Ruiz-Carrillo 2011]
- Zn2+ (the enzyme contains one zinc ion); Homo sapiens [Huang 2011]

Activators (+):
- EDTA (stimulates); Sus scrofa [Busby 1987]
- EDTA (the enzymatic activity increases by about 55% in the presence of 1 mM EDTA); Ixodes scapularis [Huang 2014]
- phosphate; Drosophila melanogaster [Seifert 2015]

Inhibitors (-):
- crystal structures of weak binding inhibitors of human QC isozymes, all share the imidazole ring as the Zn(II) binding moiety, overview; crystal structures of weak binding inhibitors of human QC isozymes, share the imidazole ring as the Zn(II) binding moiety, overview; Homo sapiens [Pozzi 2018]
- development of small molecule inhibitors of glutaminyl cyclase and isoglutaminyl cyclase for Alzheimers disease, overview; development of small molecule inhibitors of glutaminyl cyclase and isoglutaminyl cyclase for Alzheimers disease, overview. Weak inhibition by imidazole derivatives; Homo sapiens [Xu 2019]
- in vitro and in silico determination of glutaminyl cyclase inhibitors, heterocyclic and peptidomimetic derivatives are synthesized and are able to inhibit the hQC enzyme, overview. The binding mechanism at the atomic level is estimated using molecular docking, free energy perturbation, and quantum chemical calculation methods. The predicted log(BBB) and human intestinal absorption values indicated that these compounds are able to permeate the blood-brain barrier and be well-absorbed through the gastrointestinal tract. Molecular docking study and atomistic molecular dynamics simulations, overview; Homo sapiens [Tran 2019]
- natural products from microalgae, such as Scenedesmus rubescens strain SAG 5.95, Scenedesmus producto-capitatus strain SAG 21.81, Scenedesmus accuminatus strain SAG 38.81, Scenedesmus pectinatus strain SAG 2003, Tetradesmus wisconsinensis strain SAG 3.99, and Eustigmatos magnus strain SAG 36.89, show potential against Alzheimers disease, sulfolipids are potent glutaminyl cyclase inhibitors. Mass spectrometric identification and analysis (high resolution ESI-FTIC-MS and UPLC-MS, UPLC/ESI-MSn measurements). The sulfolipids share common, necessary substructures with pharmacophore characteristics of known QC inhibitors; Homo sapiens [Hielscher-Michael 2016]
- phenol-40 (R1-), C5-OH (R2-) and C7-OH (R3-) modified apigenin derivatives are synthesized and evaluated as human QC (hQC) inhibitors, structure-function analysis, molecular docking, overview. No inhibition by 7-methoxy-2-(3-methylthiophen-2-yl)-4H-chromen-4-one, 7-methoxy-2-(4-methoxyphenyl)-4H-chromen-4-one, 7-methoxy-2-(2-methoxyphenyl)-4H-chromen-4-one, 2-(3,4-dimethoxyphenyl)-7-methoxy-4H-chromen-4-one, 7-methoxy-2-(3,4,5-trimethoxyphenyl)-4H-chromen-4-one, 2-(4-fluorophenyl)-7-methoxy-4H-chromen-4-one, 2-(3-fluorophenyl)-7-methoxy-4H-chromen-4-one, 7-methoxy-2-(2-(trifluoromethyl)phenyl)-4H-chromen-4-one, 7-methoxy-2-(pyridin-3-yl)-4H-chromen-4-one, 2-(furan-2-yl)-7-methoxy-4H-chromen-4-one, and 2-(furan-3-yl)-7-methoxy-4H-chromen-4-one; Homo sapiens [Li 2016]
- structure-activity relationship analysis of Phe-Arg mimetic region of human glutaminyl cyclase inhibitors. Developed of QC inhibitors that contain 3-aminoalkyloxy-4-methoxyphenyl and 4-aminoalkyloxyphenyl groups to replace the previously developed pharmacophore, overview. In vivo activity of the compounds is analyzed using HT-22 cells, an immortalized hippocampal neuronal cell line; Homo sapiens [Ngo 2018]
- structure-function analysis of enzyme inhibitors, overview; structure-function analysis of enzyme inhibitors, overview. Natural products and their derivatives belonging to the sulfolipid family and isolated from methanol extracts of different algae species (such as Scenedesmus rubescens, Scenedesmus producto-capitatus, Scenedesmus accuminatus, Scenedesmus pectinatus, Tetradesmus wisconsinensis, and Eustigmatos magnusa) act as inhibitors of sQC. Synthesis and evaluation of benzimidazole based inhibitors, overview; Homo sapiens [Vijayan 2019]
- (3,4-dichlorophenyl)-2-cyano-3-(3-(5-methyl-1H-imidazol-1-yl)propyl)guanidine; Homo sapiens [Buchholz 2009]
- (3-(1H-imidazol-1-yl)propyl)-2-cyano-3-(2,3-dihydrobenzo[b][1,4]dioxin-7-yl)guanidine; Homo sapiens [Buchholz 2009]
- (3-(1H-imidazol-1-yl)propyl)-2-cyano-3-(3,4-dimethoxyphenyl)guanidine; Homo sapiens [Buchholz 2009]
- (3-(1H-imidazol-1-yl)propyl)-2-cyano-3-(4-(trifluoromethyl)phenyl)guanidine; Homo sapiens [Buchholz 2009]
- (3-(1H-imidazol-1-yl)propyl)-2-cyano-3-(4-isopropylphenyl)guanidine; Homo sapiens [Buchholz 2009]
- (3-(1H-imidazol-1-yl)propyl)-2-cyano-3-(4-methoxyphenyl)guanidine; Homo sapiens [Buchholz 2009]
- (3-(1H-imidazol-1-yl)propyl)-2-cyano-3-(cyclopropylmethyl)guanidine; Homo sapiens [Buchholz 2009]
- (3-(1H-imidazol-1-yl)propyl)-2-cyano-3-methylguanidine; Homo sapiens [Buchholz 2009]
- (3-(1H-imidazol-1-yl)propyl)-2-cyano-3-phenylguanidine; Homo sapiens [Buchholz 2009]
- (3-(1H-imidazol-1-yl)propyl)-3-(4-bromophenyl)-2-cyanoguanidine; Homo sapiens [Buchholz 2009]
- (3-(4-methyl-1H-imidazol-1-yl)propyl)-2-cyano-3-(2,3-dihydrobenzo[b][1,4]dioxin-7-yl)guanidine; Homo sapiens [Buchholz 2009]
- (3-(5-methyl-1H-imidazol-1-yl)propyl)-2-cyano-3-(2,3-dihydrobenzo[b][1,4]dioxin-7-yl)guanidine; Homo sapiens [Buchholz 2009]
- (E)-N1-(5-methyl-1H-imidazol-1-yl)-2-nitro-N'1-[4-(trifluoromethyl)phenyl]ethene-1,1-diamine; Homo sapiens [Vijayan 2019]
- 1,10-phenanthroline; Homo sapiens, Ixodes scapularis [Cynis 2008b, Huang 2014]
- 1,10-phenanthroline (2 mM, complete inhibition); Sus scrofa [Busby 1987]
- 1,10-phenanthroline (inactivated enzyme can be fully restored by addition of Zn2+ in the presence of equimolar concentrations of EDTA, little reactivation by Co2+ and Mn2+); Homo sapiens [Schilling 2003b]
- 1,10-phenanthroline (time-dependent inactivation); Mus musculus [Schilling 2005]
- 1,2-di-O-palmitoyl-3-O-(6'-deoxy-6'-sulfo-D-glycopyranosyl)-glycerol; Homo sapiens [Xu 2019, Hielscher-Michael 2016]
- 1,4-bis-(imidazol-1-yl)methyl-2,5-dimethylbenzene; Homo sapiens [Schilling 2003b]
- 1-(2,3-dihydro-1,4-benzodioxin-6-yl)-3-[3-(1H-imidazol-1-yl)propyl]thiourea; Homo sapiens [Buchholz 2006]
- 1-(2,4-dimethoxyphenyl)-3-[3-(1H-imidazol-1-yl)propyl]thiourea; Homo sapiens [Buchholz 2006]
- 1-(2-oxo-2-phenylethyl)-imidazole; Homo sapiens [Schilling 2003b]
- 1-(3,4-dimethoxybenzyl)-3-[3-(1H-imidazol-1-yl)propyl]thiourea; Homo sapiens [Buchholz 2006]
- 1-(3,4-dimethoxyphenyl)-3-(2-[1-(1H-imidazol-1-yl)cyclopropyl]ethyl)thiourea; Homo sapiens [Buchholz 2006]
- 1-(3,4-dimethoxyphenyl)-3-(3-(4-methyl-1H-imidazol-1-yl)propyl)thiourea; Homo sapiens [Buchholz 2009]
- 1-(3,4-dimethoxyphenyl)-3-(3-(5-methyl-1H-imidazol-1-yl)propyl)thiourea; Homo sapiens [Buchholz 2009]
- 1-(3,4-dimethoxyphenyl)-3-[(3R)-3-(1H-imidazol-1-yl)butyl]thiourea; Homo sapiens [Buchholz 2006]
- 1-(3,4-dimethoxyphenyl)-3-[(3S)-3-(1H-imidazol-1-yl)butyl]thiourea; Homo sapiens [Buchholz 2006]
- 1-(3,4-dimethoxyphenyl)-3-[3-(1H-imidazol-1-yl)propyl]thiourea; Homo sapiens [Buchholz 2006]
- 1-(3,4-dimethoxyphenyl)-3-[3-(1H-imidazol-1-yl)propyl]thiourea (i.e. P150/03, complete inhibition at 0.01 mM); Homo sapiens, Mus musculus [Cynis 2006]
- 1-(3,4-dimethoxyphenyl)-3-[3-(1H-imidazol-1-yl)propyl]urea; Homo sapiens [Buchholz 2006]
- 1-(3,4-dimethoxyphenyl)-3-[4-(1H-imidazol-1-yl)butyl]thiourea; Homo sapiens [Buchholz 2006]
- 1-(3,4-dimethoxyphenyl)-N-(1H-imidazol-1-yl)cyclopropane-1-carbothioamide; Homo sapiens [Vijayan 2019]
- 1-(3,4-dimethoxyphenyl)-N-(3-(4-methyl-1H-imidazol-1-yl)propyl)cyclopropanecarbothioamide; Homo sapiens [Buchholz 2009]
- 1-(3,4-dimethoxyphenyl)-N-(3-(5-methyl-1H-imidazol-1-yl)propyl)cyclopropanecarbothioamide; Homo sapiens [Buchholz 2009]
- 1-(3,4-dimethoxyphenyl)-N-(4-methyl-1H-imidazol-1-yl)cyclopropane-1-carbothioamide; Homo sapiens [Vijayan 2019]
- 1-(3,4-dimethoxyphenyl)-N-(5-methyl-1H-imidazol-1-yl)cyclopropane-1-carbothioamide; Homo sapiens [Vijayan 2019]
- 1-(3,4-dimethoxyphenyl)-N-[3-(1H-imidazol-1-yl)propyl]cyclopropane-1-carbothioamide; Homo sapiens [Xu 2019]
- 1-(3,5-dimethoxyphenyl)-3-[3-(1H-imidazol-1-yl)propyl]thiourea; Homo sapiens [Buchholz 2006]
- 1-(3-aminopropyl)-imidazole; Homo sapiens [Schilling 2003b]
- 1-(4-acetylphenyl)-3-[3-(1H-imidazol-1-yl)propyl]thiourea; Homo sapiens [Buchholz 2006]
- 1-(4-ethoxyphenyl)-3-[3-(1H-imidazol-1-yl)propyl]thiourea; Homo sapiens [Buchholz 2006]
- 1-(4-ethylphenyl)-3-[3-(1H-imidazol-1-yl)propyl]thiourea; Homo sapiens [Buchholz 2006]
- 1-(6-phenoxyhexyl)-1H-imidazole; Homo sapiens [Schilling 2003b]
- 1-[3-(1H-imidazol-1-yl)propyl]-3-(1-naphthyl)thiourea; Homo sapiens [Buchholz 2006]
- 1-[3-(1H-imidazol-1-yl)propyl]-3-(3,4,5-trimethoxyphenyl)thiourea; Homo sapiens [Buchholz 2006]
- 1-[3-(1H-imidazol-1-yl)propyl]-3-(3-methoxyphenyl)thiourea; Homo sapiens [Buchholz 2006]
- 1-[3-(1H-imidazol-1-yl)propyl]-3-(4-methoxyphenyl)thiourea; Homo sapiens [Buchholz 2006]
- 1-[3-(1H-imidazol-1-yl)propyl]-3-(4-methylphenyl)thiourea; Homo sapiens [Buchholz 2006]
- 1-[3-(1H-imidazol-1-yl)propyl]-3-[4-(methylthio)phenyl]thiourea; Homo sapiens [Buchholz 2006]
- 1-[4-(benzyloxy)phenyl]-3-[3-(1H-imidazol-1-yl)propyl]thiourea; Homo sapiens [Buchholz 2006]
- 1-Benzylimidazole; Homo sapiens, Ixodes scapularis [Schilling 2003b, Huang 2005a, Gontsarova 2008, Huang 2011, Huang 2014]
- 1-Benzylimidazole (0.14 mM, 58% inhibition); Homo sapiens [Huang 2005b]

Enzyme: EC 2.3.2.5: glutaminyl-peptide cyclotransferase.

References:
[Busby 1987] Busby, W.H.; Quackenbush, G.E.; Humm, J.; Youngblood, W.W.; Kizer, J.S. An enzyme(s) that converts glutaminyl-peptides into pyroglutamyl-peptides. Presence in pituitary, brain, adrenal medulla, and lymphocytes (1987), J. Biol. Chem., 262, 8532-8536.
[Fischer 1987] Fischer, W.H.; Spiess, J. Identification of a mammalian glutaminyl cyclase converting glutaminyl into pyroglutamyl peptides (1987), Proc. Natl. Acad. Sci. USA, 84, 3628-3632.
[Oberg 1998] Oberg, K.A.; Ruysschaert, J.M.; Azarkan, M.; Smolders, N.; Zerhouni, S.; Wintjens, R.; Amrani, A.; Looze, Y. Papaya glutamine cyclase, a plant enzyme highly resistant to proteolysis, adopts an all-b conformation (1998), Eur. J. Biochem., 258, 214-222.
[Gololobov 1994] Gololobov, M.Y.; Song, I.; Wang, W.; Bateman, R.C.M. Steady-state kinetics of glutamine cyclotransferase (1994), Arch. Biochem. Biophys., 309, 300-307.
[Gololobov 1996] Gololobov, M.Y.; Wang, W.; Bateman, R.C., Jr. Substrate and inhibitor specificity of glutamine cyclotransferase (QC) (1996), Biol. Chem. Hoppe-Seyler, 377, 395-398.
[Schilling 2002] Schilling, S.; Hoffmann, T.; Rosche, F.; Manhart, S.; Wasternack, C.; Demuth, H.U. Heterologous expression and characterization of human glutaminyl cyclase: evidence for a disulfide bond with importance for catalytic activity (2002), Biochemistry, 41, 10849-10857.
[Zerhouni 1997] Zerhouni, S.; Amrani, A.; Nijs, M.; Vandermeers, A.; Looze, Y. Purification and characterization of the plant glutaminyl-peptide cyclotransferase isolated from papaya latex (1997), Int. J. Bio-Chromatogr., 3, 189-206.
[Schilling 2003a] Schilling, S.; Manhart, S.; Hoffmann, T.; Ludwig, H.H.; Wasternack, C.; Demuth, H.U. Substrate specificity of glutaminyl cyclases from plants and animals (2003), Biol. Chem., 384, 1583-1592.
[Booth 2004] Booth, R.E.; Lovell, S.C.; Misquitta, S.A.; Bateman, R.C., Jr. Human glutaminyl cyclase and bacterial zinc aminopeptidase share a common fold and active site (2004), BMC Biol., 2, 2.
[Schilling 2003b] Schilling, S.; Niestroj, A.J.; Rahfeld, J.U.; Hoffmann, T.; Wermann, M.; Zunkel, K.; Wasternack, C.; Demuth, H.U. Identification of human glutaminyl cyclase as a metalloenzyme. Potent inhibition by imidazole derivatives and heterocyclic chelators (2003), J. Biol. Chem., 278, 49773-49779.
[Huang 2005a] Huang, K.F.; Liu, Y.L.; Cheng, W.J.; Ko, T.P.; Wang, A.H. Crystal structures of human glutaminyl cyclase, an enzyme responsible for protein N-terminal pyroglutamate formation (2005), Proc. Natl. Acad. Sci. USA, 102, 13117-13122.
[Booth 2003] Booth, R.E.; Misquitta, S.A.; Bateman, R.C., Jr. Human pituitary glutaminyl cyclase: expression in insect cells and dye affinity purification (2003), Protein Expr. Purif., 32, 141-146.
[Huang 2005b] Huang, K.F.; Liu, Y.L.; Wang, A.H. Cloning, expression, characterization, and crystallization of a glutaminyl cyclase from human bone marrow: a single zinc metalloenzyme (2005), Protein Expr. Purif., 43, 65-72.
[Schilling 2005] Schilling, S.; Cynis, H.; von Bohlen, A.; Hoffmann, T.; Wermann, M.; Heiser, U.; Buchholz, M.; Zunkel, K.; Demuth, H.U. Isolation, catalytic properties, and competitive inhibitors of the zinc-dependent murine glutaminyl cyclase (2005), Biochemistry, 44, 13415-13424.
[Cynis 2006] Cynis, H.; Schilling, S.; Bodnar, M.; Hoffmann, T.; Heiser, U.; Saido, T.C.; Demuth, H. Inhibition of glutaminyl cyclase alters pyroglutamate formation in mammalian cells (2006), Biochim. Biophys. Acta, 1764, 1618-1625.
[Schilling 2007a] Schilling, S.; Stenzel, I.; von Bohlen, A.; Wermann, M.; Schulz, K.; Demuth, H.U.; Wasternack, C. Isolation and characterization of the glutaminyl cyclases from Solanum tuberosum and Arabidopsis thaliana: implications for physiological functions (2007), Biol. Chem., 388, 145-153.
[Buchholz 2006] Buchholz, M.; Heiser, U.; Schilling, S.; Niestroj, A.J.; Zunkel, K.; Demuth, H.U. The first potent inhibitors for human glutaminyl cyclase: synthesis and structure-activity relationship (2006), J. Med. Chem., 49, 664-677.
[Schilling 2007b] Schilling, S.; Lindner, C.; Koch, B.; Wermann, M.; Rahfeld, J.U.; von Bohlen, A.; Rudolph, T.; Reuter, G.; Demuth, H.U. Isolation and characterization of glutaminyl cyclases from Drosophila: evidence for enzyme forms with different subcellular localization (2007), Biochemistry, 46, 10921-10930.
[Gontsarova 2008] Gontsarova, A.; Kaufmann, E.; Tumani, H.; Dressel, A.; Mandel, F.; Wiesmueller, K.H.; Kunert-Keil, C.; Brinkmeier, H. Glutaminyl cyclase activity is a characteristic feature of human cerebrospinal fluid (2008), Clin. Chim. Acta, 389, 152-159.
[Cynis 2008b] Cynis, H.; Rahfeld, J.U.; Stephan, A.; Kehlen, A.; Koch, B.; Wermann, M.; Demuth, H.U.; Schilling, S. Isolation of an isoenzyme of human glutaminyl cyclase: retention in the Golgi complex suggests involvement in the protein maturation machinery (2008), J. Mol. Biol., 379, 966-980.
[Schilling 2008a] Schilling, S.; Appl, T.; Hoffmann, T.; Cynis, H.; Schulz, K.; Jagla, W.; Friedrich, D.; Wermann, M.; Buchholz, M.; Heiser, U.; von Hoersten, S.; Demuth, H.U. Inhibition of glutaminyl cyclase prevents pGlu-Abeta formation after intracortical/hippocampal microinjection in vivo/in situ (2008), J. Neurochem., 106, 1225-1236.
[Seifert 2009] Seifert, F.; Schulz, K.; Koch, B.; Manhart, S.; Demuth, H.U.; Schilling, S. Glutaminyl cyclases display significant catalytic proficiency for glutamyl substrates (2009), Biochemistry, 48, 11831-11833.
[Stephan 2009] Stephan, A.; Wermann, M.; Von Bohlen, A.; Koch, B.; Cynis, H.; Demuth, H.; Schilling, S. Mammalian glutaminyl cyclases and their isoenzymes have identical enzymatic characteristics (2009), FEBS J., 276, 6522-6536.
[Hartlage-Ruebsamen 2009] Hartlage-Ruebsamen, M.; Staffa, K.; Waniek, A.; Wermann, M.; Hoffmann, T.; Cynis, H.; Schilling, S.; Demuth, H.U.; Rossner, S. Developmental expression and subcellular localization of glutaminyl cyclase in mouse brain (2009), Int. J. Dev. Neurosci., 27, 825-835.
[Buchholz 2009] Buchholz, M.; Hamann, A.; Aust, S.; Brandt, W.; Boehme, L.; Hoffmann, T.; Schilling, S.; Demuth, H.U.; Heiser, U. Inhibitors for human glutaminyl cyclase by structure based design and bioisosteric replacement (2009), J. Med. Chem., 52, 7069-7080.
[Hartlage-Ruebsamen 2011] Hartlage-Ruebsamen, M.; Morawski, M.; Waniek, A.; Jaeger, C.; Zeitschel, U.; Koch, B.; Cynis, H.; Schilling, S.; Schliebs, R.; Demuth, H.U.; Rossner, S. Glutaminyl cyclase contributes to the formation of focal and diffuse pyroglutamate (pGlu)-Abeta deposits in hippocampus via distinct cellular mechanisms (2011), Acta Neuropathol., 121, 705-719.
[Bowser 2013] Bowser, T.E.; Trawick, M.L. Probing the specificity of gamma-glutamylamine cyclotransferase: an enzyme involved in the metabolism of transglutaminase-catalyzed protein crosslinks (2013), Amino Acids, 44, 143-150.
[Ruiz-Carrillo 2011] Ruiz-Carrillo, D.; Koch, B.; Parthier, C.; Wermann, M.; Dambe, T.; Buchholz, M.; Ludwig, H.H.; Heiser, U.; Rahfeld, J.U.; Stubbs, M.T.; Schilling, S.; Demuth, H.U. Structures of glycosylated mammalian glutaminyl cyclases reveal conformational variability near the active center (2011), Biochemistry, 50, 6280-6288.
[Koch 2012a] Koch, B.; Kolenko, P.; Buchholz, M.; Ruiz Carrillo, D.; Parthier, C.; Wermann, M.; Rahfeld, J.U.; Reuter, G.; Schilling, S.; Stubbs, M.T.; Demuth, H.U. Crystal structures of glutaminyl cyclases (QCs) from Drosophila melanogaster reveal active site conservation between insect and mammalian QCs (2012), Biochemistry, 51, 7383-7392.
[Carrillo 2010] Carrillo, D.R.; Parthier, C.; Jaenckel, N.; Grandke, J.; Stelter, M.; Schilling, S.; Boehme, M.; Neumann, P.; Wolf, R.; Demuth, H.U.; Stubbs, M.T.; Rahfeld, J.U. Kinetic and structural characterization of bacterial glutaminyl cyclases from Zymomonas mobilis and Myxococcus xanthus (2010), Biol. Chem., 391, 1419-1428.
[Koch 2012b] Koch, B.; Buchholz, M.; Wermann, M.; Heiser, U.; Schilling, S.; Demuth, H.U. Probing secondary glutaminyl cyclase (QC) inhibitor interactions applying an in silico-modeling/site-directed mutagenesis approach: implications for drug development (2012), Chem. Biol. Drug Des., 80, 937-946.
[Huang 2011] Huang, K.F.; Liaw, S.S.; Huang, W.L.; Chia, C.Y.; Lo, Y.C.; Chen, Y.L.; Wang, A.H. Structures of human Golgi-resident glutaminyl cyclase and its complexes with inhibitors reveal a large loop movement upon inhibitor binding (2011), J. Biol. Chem., 286, 12439-12449.
[Huang 2010] Huang, W.L.; Wang, Y.R.; Ko, T.P.; Chia, C.Y.; Huang, K.F.; Wang, A.H. Crystal structure and functional analysis of the glutaminyl cyclase from Xanthomonas campestris (2010), J. Mol. Biol., 401, 374-388.
[Huang 2014] Huang, K.F.; Hsu, H.L.; Karim, S.; Wang, A.H. Structural and functional analyses of a glutaminyl cyclase from Ixodes scapularis reveal metal-independent catalysis and inhibitor binding (2014), Acta Crystallogr. Sect. D, 70, 789-801.
[Becker 2016] Becker, A.; Eichentopf, R.; Sedlmeier, R.; Waniek, A.; Cynis, H.; Koch, B.; Stephan, A.; Baeuscher, C.; Kohlmann, S.; Hoffmann, T.; Kehlen, A.; Berg, S.; Freyse, E.J.; Osmand, A.; Plank, A.C.; Rossner, S.; von Hoersten, S.; Graubner, S.; Demuth, H.U.; Schilling, S. IsoQC (QPCTL) knock-out mice suggest differential substrate conversion by glutaminyl cyclase isoenzymes (2016), Biol. Chem., 397, 45-55.
[Seifert 2015] Seifert, F.; Demuth, H.U.; Weichler, T.; Ludwig, H.H.; Tittmann, K.; Schilling, S. Phosphate ions and glutaminyl cyclases catalyze the cyclization of glutaminyl residues by facilitating synchronized proton transfers (2015), Bioorg. Chem., 60, 98-101.
[Adamson 2013] Adamson, S.W.; Browning, R.E.; Chao, C.C.; Bateman, R.C.; Ching, W.M.; Karim, S. Molecular characterization of tick salivary gland glutaminyl cyclase (2013), Insect Biochem. Mol. Biol., 43, 781-793.
[Hoefling 2014] Hoefling, C.; Indrischek, H.; Hoepcke, T.; Waniek, A.; Cynis, H.; Koch, B.; Schilling, S.; Morawski, M.; Demuth, H.U.; Rossner, S.; Hartlage-Ruebsamen, M. Mouse strain and brain region-specific expression of the glutaminyl cyclases QC and isoQC (2014), Int. J. Dev. Neurosci., 36, 64-73.
[Cynis 2014] Cynis, H.; Funkelstein, L.; Toneff, T.; Mosier, C.; Ziegler, M.; Koch, B.; Demuth, H.U.; Hook, V. Pyroglutamate-amyloid-beta and glutaminyl cyclase are colocalized with amyloid-beta in secretory vesicles and undergo activity-dependent, regulated secretion (2014), Neurodegener. Dis., 14, 85-97.
[Bender 2019] Bender, P.; Egger, A.; Westermann, M.; Taudte, N.; Sculean, A.; Potempa, J.; Moeller, B.; Buchholz, M.; Eick, S. Expression of human and Porphyromonas gingivalis glutaminyl cyclases in periodontitis and rheumatoid arthritis-A pilot study (2019), Arch. Oral Biol., 97, 223-230 .
[Li 2016] Li, M.; Dong, Y.; Yu, X.; Zou, Y.; Zheng, Y.; Bu, X.; Quan, J.; He, Z.; Wu, H. Inhibitory effect of flavonoids on human glutaminyl cyclase (2016), Bioorg. Med. Chem., 24, 2280-2286 .
[Ngo 2018] Ngo, V.T.H.; Hoang, V.H.; Tran, P.T.; Van Manh, N.; Ann, J.; Kim, E.; Cui, M.; Choi, S.; Lee, J.; Kim, H.; Ha, H.J.; Choi, K.; Kim, Y.H.; Lee, J. Structure-activity relationship investigation of Phe-Arg mimetic region of human glutaminyl cyclase inhibitors (2018), Bioorg. Med. Chem., 26, 3133-3144 .
[Xu 2019] Xu, A.; He, F.; Yu, C.; Qu, Y.; Zhang, Q.; Lv, J.; Zhang, X.; Ran, Y.; Wei, C.; Wu, J. The development of small molecule inhibitors of glutaminyl cyclase and isoglutaminyl cyclase for Alzheimers disease (2019), ChemistrySelect, 4, 10591-10600 .
[Pozzi 2018] Pozzi, C.; Di Pisa, F.; Benvenuti, M.; Mangani, S. The structure of the human glutaminyl cyclase-SEN177 complex indicates routes for developing new potent inhibitors as possible agents for the treatment of neurological disorders (2018), J. Biol. Inorg. Chem., 23, 1219-1226 .
[Hielscher-Michael 2016] Hielscher-Michael, S.; Griehl, C.; Buchholz, M.; Demuth, H.U.; Arnold, N.; Wessjohann, L.A. Natural products from microalgae with potential against Alzheimers disease sulfolipids are potent glutaminyl cyclase inhibitors (2016), Mar. Drugs, 14, 203 .
[Hartlage-Ruebsamen 2018] Hartlage-Ruebsamen, M.; Bluhm, A.; Piechotta, A.; Linnert, M.; Rahfeld, J.U.; Demuth, H.U.; Lues, I.; Kuhn, P.H.; Lichtenthaler, S.F.; Rossner, S.; Hoefling, C. Immunohistochemical evidence from APP-transgenic mice for glutaminyl cyclase as drug target to diminish pE-Abeta formation (2018), Molecules, 23, 924 .
[Vijayan 2019] Vijayan, D.K.; Zhang, K.Y.J. Human glutaminyl cyclase Structure, function, inhibitors and involvement in Alzheimers disease (2019), Pharmacol. Res., 147, 104342 .
[Tran 2019] Tran, P.; Hoang, V.; Lee, J.; Hien, T.; Tung, N.; Ngo, S. In vitro and in silico determination of glutaminyl cyclase inhibitors (2019), RSC Adv., 9, 29619-29627 .